# Putative phosphoglucomutase (SGR_6728, UniProt B1VMT2)

Organism: not recorded
Cofactors: Magnesium

## Reactions catalysed
Glucose 6-phosphate <=> Glucose 1-phosphate